N(6)-dimethylallyladenosine(37) in tRNA (cpd41955) in ModelSEED biochemistry

Formed in:
- DMAPP + adenosine(37) in tRNA <=> PPi + N(6)-dimethylallyladenosine(37) in tRNA (rxn49777)
Consumed in:
- S-Adenosyl-L-methionine + Donor-H2 + N(6)-dimethylallyladenosine(37) in tRNA + [sulfur carrier]-SH <=> L-Methionine + H+ + 5'-Deoxyadenosine + Sulfur-Acceptors + 2-sulfanyl-N6-dimethylallyladenosine37 in tRNA + [sulfur carrier]-H (rxn50494)
- 2 S-Adenosyl-L-methionine + Donor-H2 + N(6)-dimethylallyladenosine(37) in tRNA + [sulfur carrier]-SH <=> S-Adenosyl-homocysteine + L-Methionine + 2 H+ + 5'-Deoxyadenosine + ms2i6A + Sulfur-Acceptors + [sulfur carrier]-H (rxn50599)